(Z)-3-Peroxyaminoacrylate <=> Aminoacrylate
KEGG reaction R09982

## Equation
(Z)-3-Peroxyaminoacrylate <=> Aminoacrylate

## Compounds
* (Z)-3-Peroxyaminoacrylate (C20249, C3H5NO3)
* Aminoacrylate (C20253, C3H5NO2)

## Substrate-product pairs
* (Z)-3-Peroxyaminoacrylate / Aminoacrylate (RC02768)

## Pathways
* Pyrimidine metabolism (map00240)
* Metabolic pathways (map01100)

## Modules
* Pyrimidine degradation, uracil => 3-hydroxypropanoate (M00939)

## Orthologs
* aminoacrylate peracid reductase (rutC, K09021): E. coli rutC

## Comment
* peroxyaminoacrylate reductase
